Fatty acid synthesis in Homo sapiens (part 1 of 2)
Subsystem of Recon3D flux-consistent model, a genome-scale metabolic model of Homo sapiens, version 3.01. It holds 239 reactions and 61 genes.

1. Fatty Acyl Coenzyme A Desaturase (N-C18:2CoA -> N-C18:3CoA) (DESAT18_10), EC 1.14.19.1
   Oxygen + H+ + NADH + Alpha-Linolenoyl Coenzyme A => 2 H2O + NAD+ + Stearidonoyl Coenzyme A  (cytosol)
   Genes: FADS2
   Note: for homo sapiens, noted to actually be NADH-cyt b5, using NADH at present NJ

2. Fatty-Acyl Coenzyme A Elongation (N-C20:4CoA) (FAEL184), EC 2.3.1.86
   Oxygen + 5 H+ + 4 NADPH + Stearidonoyl Coenzyme A + Malonyl Coenzyme A => 3 H2O + 4 NADP+ + CO2 + CoA + (8Z,11Z,14Z,17Z)-Eicosatetraenoyl Coenzyme A  (cytosol)
   Genes: ELOVL4 or ELOVL6 or ELOVL5 or ELOVL2
   Evidence: PMID 11138005, 15189125
   Note: fatty acid elongation step NJ

3. Fatty Acyl Coenzyme A Desaturase (N-C20:4CoA -> N-C20:5CoA) (DESAT20_2), EC 1.14.19.1
   Oxygen + H+ + NADH + (8Z,11Z,14Z,17Z)-Eicosatetraenoyl Coenzyme A => 2 H2O + NAD+ + Eicosa-5,8,11,14,17-All-Cis-Pentaenoyl Coenzyme A  (cytosol)
   Genes: FADS1
   Note: for homo sapiens, noted to actually be NADH-cyt b5, using NADH at present NJ

4. Fatty-Acyl Coenzyme A Elongation (N-C20:5CoA) (FAEL205), EC 2.3.1.86
   Oxygen + 5 H+ + 4 NADPH + Eicosa-5,8,11,14,17-All-Cis-Pentaenoyl Coenzyme A + Malonyl Coenzyme A => 3 H2O + 4 NADP+ + CO2 + CoA + Docosa-7,10,13,16,19-All-Cis-Pentaenoyl Coenzyme A  (cytosol)
   Genes: ELOVL4 or ELOVL6 or ELOVL5 or ELOVL2
   Evidence: PMID 11138005, 15189125
   Note: fatty acid elongation step NJ

5. HMR 2495 (HMR_2495), EC 2.3.1.199
   Oxygen + H+ + NADPH + Docosa-7,10,13,16,19-All-Cis-Pentaenoyl Coenzyme A => 2 H2O + NADP+ + Cervonyl Coenzyme A  (cytosol)

6. HMR 2484 (HMR_2484), EC 1.14.19.-
   Oxygen + H+ + NADPH + (8Z,11Z,14Z,17Z)-Eicosatetraenoyl Coenzyme A => 2 H2O + NADP+ + Eicosa-5,8,11,14,17-All-Cis-Pentaenoyl Coenzyme A  (cytosol)
   Genes: FADS2 or FADS1 or FADS3

7. Fatty Acyl Coenzyme A Desaturase (N-C18:2CoA -> N-C18:3CoA) (DESAT18_9), EC 1.14.99.25
   Oxygen + H+ + NADH + Linoleic Coenzyme A => 2 H2O + NAD+ + Gamma-Linolenoyl Coenzyme A  (cytosol)
   Genes: FADS2 or FADS1
   Note: for homo sapiens, noted to actually be NADH-cyt b5, using NADH at present NJ

8. Fatty-Acyl Coenzyme A Elongation (N-C18:3CoA) (FAEL183), EC 2.3.1.86
   Oxygen + 5 H+ + 4 NADPH + Gamma-Linolenoyl Coenzyme A + Malonyl Coenzyme A => 3 H2O + 4 NADP+ + CO2 + CoA + Dihomo-Gamma-Linolenyl Coenzyme A  (cytosol)
   Genes: ELOVL4 or ELOVL6 or ELOVL5 or ELOVL2
   Evidence: PMID 11138005, 15189125
   Note: fatty acid elongation step NJ

9. Fatty Acyl Coenzyme A Desaturase (N-C20:3CoA -> N-C20:4CoA) (DESAT20_1), EC 1.14.19.1
   Oxygen + H+ + NADH + Dihomo-Gamma-Linolenyl Coenzyme A => 2 H2O + NAD+ + Arachidonoyl Coenzyme A  (cytosol)
   Genes: FADS1
   Note: for homo sapiens, noted to actually be NADH-cyt b5, using NADH at present NJ

10. Fatty-Acyl Coenzyme A Elongation (N-C20:4CoA) (FAEL204), EC 2.3.1.86
   Oxygen + 5 H+ + 4 NADPH + Arachidonoyl Coenzyme A + Malonyl Coenzyme A => 3 H2O + 4 NADP+ + CO2 + CoA + Adrenoyl Coenzyme A  (cytosol)
   Genes: ELOVL4 or ELOVL6 or ELOVL5 or ELOVL2
   Evidence: PMID 11138005, 15189125
   Note: fatty acid elongation step NJ

11. HMR 2393 (HMR_2393), EC 2.3.1.85
   Oxygen + H+ + NADPH + Adrenoyl Coenzyme A => 2 H2O + NADP+ + (4Z,7Z,10Z,13Z,16Z)-Docosapentaenoyl Coenzyme A  (cytosol)

12. Very-Long-Chain 3-Oxoacyl Coenzyme A Synthase (HMR_2395), EC 2.3.1.199
   H+ + Adrenoyl Coenzyme A + Malonyl Coenzyme A => CO2 + CoA + 3-Oxo-Tetracosa-9,12,15,18-All-Cis-Tetraenoyl Coenzyme A  (cytosol)
   Genes: ELOVL5 or ELOVL1 or ELOVL4 or ELOVL3 or ELOVL7 or ELOVL6 or ELOVL2

13. HMR 2380 (HMR_2380), EC 1.14.19.-
   Oxygen + H+ + NADPH + Dihomo-Gamma-Linolenyl Coenzyme A => 2 H2O + NADP+ + Arachidonoyl Coenzyme A  (cytosol)
   Genes: FADS2 or FADS1 or FADS3

14. Fatty Acyl Coenzyme A Desaturase (N-C22:4CoA -> N-C22:5CoA) (DESAT22_1p), EC 1.14.19.1
   H+ + NADH + Oxygen + Adrenoyl Coenzyme A => NAD+ + 2 H2O + (4Z,7Z,10Z,13Z,16Z)-Docosapentaenoyl Coenzyme A  (peroxisome)

15. Fatty Acyl Coenzyme A Desaturase (N-C22:5CoA -> N-C22:6CoA) (DESAT22_2p), EC 1.14.19.1
   H+ + NADH + Oxygen + Docosa-7,10,13,16,19-All-Cis-Pentaenoyl Coenzyme A => NAD+ + 2 H2O + Cervonyl Coenzyme A  (peroxisome)

16. Fatty Acyl Coenzyme A Desaturase (N-C24:5CoA -> N-C24:6CoA) (DESAT24_1), EC 1.14.99.25
   Oxygen + H+ + NADH + (9Z,12Z,15Z,18Z,21Z)-Tetracosapentaenoyl Coenzyme A => 2 H2O + NAD+ + Tetracosa-6,9,12,15,18,21-All-Cis-Hexaenoyl Coenzyme A  (cytosol)
   Genes: FADS2
   Note: for homo sapiens, noted to actually be NADH-cyt b5, using NADH at present NJ

17. Fatty Acyl Coenzyme A Synthase (N-C8:0CoA), Lumped Reaction (FAS80COA_L), EC 2.3.1.86
   9 H+ + 6 NADPH + Acetyl Coenzyme A + 3 Malonyl Coenzyme A => 3 H2O + 6 NADP+ + 3 CO2 + 3 CoA + Octanoyl Coenzyme A (N-C8:0 Coenzyme A)  (cytosol)
   Genes: FASN
   Evidence: PMID 11756679, 15507492, 2669958

18. Fatty Acyl Coenzyme A Synthase (N-C10:0CoA) (FAS100COA), EC 2.3.1.86
   3 H+ + 2 NADPH + Octanoyl Coenzyme A (N-C8:0 Coenzyme A) + Malonyl Coenzyme A => H2O + 2 NADP+ + CO2 + CoA + Decanoyl Coenzyme A (N-C10:0 Coenzyme A)  (cytosol)
   Genes: (FASN) or (FASN and ELOVL6) and (ELOVL5) and (ELOVL2)
   Evidence: PMID 11756679, 15507492, 2669958

19. Fatty-Acyl Coenzyme A Synthase (N-C12:0CoA) (FAS120COA), EC 2.3.1.86
   3 H+ + 2 NADPH + Malonyl Coenzyme A + Decanoyl Coenzyme A (N-C10:0 Coenzyme A) => H2O + 2 NADP+ + CO2 + CoA + Lauroyl Coenzyme A  (cytosol)
   Genes: (FASN) or (FASN and ELOVL6) and (ELOVL5) and (ELOVL2)
   Evidence: PMID 11756679, 15507492

20. Fatty-Acyl Coenzyme A Synthase (N-C14:0CoA) (FAS140COA), EC 2.3.1.86
   3 H+ + 2 NADPH + Malonyl Coenzyme A + Lauroyl Coenzyme A => H2O + 2 NADP+ + CO2 + CoA + Myristoyl Coenzyme A  (cytosol)
   Genes: (FASN) or (FASN and ELOVL6) and (ELOVL5) and (ELOVL2)
   Evidence: PMID 11756679, 15507492, 2669958

21. Fatty-Acyl Coenzyme A Synthase (N-C16:0CoA) (FAS160COA), EC 2.3.1.86
   3 H+ + 2 NADPH + Myristoyl Coenzyme A + Malonyl Coenzyme A => H2O + 2 NADP+ + CO2 + CoA + Palmitoyl Coenzyme A (N-C16:0 Coenzyme A)  (cytosol)
   Genes: (FASN) or (FASN and ELOVL6) and (ELOVL5) and (ELOVL2)
   Evidence: PMID 11756679, 15507492, 2669958

22. Palmitoyl Coenzyme A Desaturase (N-C16:0CoA -> N-C16:1CoA) (DESAT16_2), EC 1.14.19.1
   Oxygen + H+ + NADH + Palmitoyl Coenzyme A (N-C16:0 Coenzyme A) => 2 H2O + NAD+ + Palmitoleyl Coenzyme A  (cytosol)
   Genes: SCD
   Evidence: PMID 14967823
   Note: for homo sapiens, noted to actually be NADH-cyt b5, using NADH at present NJ

23. RE3241 (RE3241C), EC 2.3.1.16
   H+ + Palmitoleyl Coenzyme A + Malonyl Coenzyme A => CO2 + CoA + 3-Oxo-Cis-9-Octadecenoyl Coenzyme A  (cytosol)
   Genes: ELOVL4 or ELOVL6 or ELOVL5 or ELOVL2
   Evidence: PMID 10970790

24. RE3242 (RE3242C), EC 2.3.1.16
   H+ + NADPH + 3-Oxo-Cis-9-Octadecenoyl Coenzyme A <=> NADP+ + 3(S)-Hydroxy-Cis-9-Octadecenoyl Coenzyme A  (cytosol)
   Evidence: PMID 10970790

25. RE3243 (RE3243C), EC 4.2.1.17
   3(S)-Hydroxy-Cis-9-Octadecenoyl Coenzyme A <=> H2O + Trans,Cis-2,9-Octadecadienoyl Coenzyme A  (cytosol)
   Evidence: PMID 10970790, 11567032, 2114179

26. RE3244 (RE3244C), EC 5.1.99.4
   H+ + NADPH + Trans,Cis-2,9-Octadecadienoyl Coenzyme A <=> NADP+ + Octadecenoyl Coenzyme A (N-C18:1 Coenzyme A)  (cytosol)
   Evidence: PMID 10970790
   Note: IT - fixed proton

27. Fatty Acyl Coenzyme A Desaturase (N-C18:1CoA -> N-C18:2CoA) (DESAT18_6), EC 1.14.99.25
   Oxygen + H+ + NADH + Octadecenoyl Coenzyme A (N-C18:1 Coenzyme A) => 2 H2O + NAD+ + (6Z,9Z)-Octadecadienoyl Coenzyme A  (cytosol)
   Genes: FADS2
   Note: for homo sapiens, noted to actually be NADH-cyt b5, using NADH at present NJ

28. Very-Long-Chain 3-Oxoacyl Coenzyme A Synthase (HMR_2361), EC 2.3.1.199
   H+ + (6Z,9Z)-Octadecadienoyl Coenzyme A + Malonyl Coenzyme A => CO2 + CoA + 3-Oxo-Eicosadienoyl Coenzyme A  (cytosol)
   Genes: ELOVL5 or ELOVL1 or ELOVL4 or ELOVL3 or ELOVL7 or ELOVL6 or ELOVL2
   Evidence: PMID 10970790

29. Very-Long-Chain 3-Oxoacyl Coenzyme A Reductase (HMR_2362), EC 1.1.1.330
   H+ + NADPH + 3-Oxo-Eicosadienoyl Coenzyme A => NADP+ + 3(S)-Hydroxy-3-Oxo-Eicosadienoyl Coenzyme A  (cytosol)
   Genes: HSD17B12
   Evidence: PMID 10970790

30. Very-Long-Chain (3R)-3-Hydroxyacyl Coenzyme A Dehydratase (HMR_2363), EC 4.2.1.134
   3(S)-Hydroxy-3-Oxo-Eicosadienoyl Coenzyme A => H2O + Trans,Cis-2,8,11-Eicosatrienoyl Coenzyme A  (cytosol)
   Genes: HACD3 or HIGD2A or HACD1 or HACD4 or HACD2
   Evidence: PMID 10970790

31. Very-Long-Chain Enoyl Coenzyme A Reductase (HMR_2364), EC 1.3.1.93
   H+ + NADPH + Trans,Cis-2,8,11-Eicosatrienoyl Coenzyme A => NADP+ + 8Z,11Z-Eicosadienoyl Coenzyme A  (cytosol)
   Genes: TECR or TECRL
   Evidence: PMID 10970790

32. HMR 2365 (HMR_2365), EC 1.14.19.-
   Oxygen + H+ + NADPH + 8Z,11Z-Eicosadienoyl Coenzyme A => 2 H2O + NADP+ + 5Z,8Z,11Z-Eicosatrienoyl Coenzyme A  (cytosol)
   Genes: FADS2 or FADS1 or FADS3

33. RE3224 (RE3224C)
   H+ + Octadecenoyl Coenzyme A (N-C18:1 Coenzyme A) + Malonyl Coenzyme A => CO2 + CoA + 3-Oxo-11-Cis-Eicosenoyl Coenzyme A  (cytosol)
   Genes: ELOVL4 or ELOVL6 or ELOVL5 or ELOVL2
   Evidence: PMID 10970790

34. RE3227 (RE3227C)
   H+ + NADPH + 3-Oxo-11-Cis-Eicosenoyl Coenzyme A <=> NADP+ + 3(S)-Hydroxy-11-Cis-Eicosenoyl Coenzyme A  (cytosol)
   Evidence: PMID 10970790

35. RE3228 (RE3228C)
   3(S)-Hydroxy-11-Cis-Eicosenoyl Coenzyme A <=> H2O + Trans,Cis-2,11-Eicosadienoyl Coenzyme A  (cytosol)
   Evidence: PMID 10970790

36. RE3229 (RE3229C)
   H+ + NADPH + Trans,Cis-2,11-Eicosadienoyl Coenzyme A <=> NADP+ + 11Z-Eicosenoyl Coenzyme A  (cytosol)
   Evidence: PMID 10970790

37. RE3225 (RE3225C)
   H+ + Malonyl Coenzyme A + 11Z-Eicosenoyl Coenzyme A => CO2 + CoA + 3-Oxo-13Cis-Docosenoyl Coenzyme A  (cytosol)
   Genes: ELOVL4 or ELOVL6 or ELOVL5 or ELOVL2
   Evidence: PMID 10970790

38. RE3230 (RE3230C)
   H+ + NADPH + 3-Oxo-13Cis-Docosenoyl Coenzyme A <=> NADP+ + 3(S)-Hydroxy-13Cis-Docosenoyl Coenzyme A  (cytosol)
   Evidence: PMID 10970790

39. RE3231 (RE3231C)
   3(S)-Hydroxy-13Cis-Docosenoyl Coenzyme A <=> H2O + Trans,Cis-2,13-Docosadienoyl Coenzyme A  (cytosol)
   Evidence: PMID 10970790

40. RE3232 (RE3232C)
   H+ + NADPH + Trans,Cis-2,13-Docosadienoyl Coenzyme A <=> NADP+ + Docosenoyl Coenzyme A  (cytosol)
   Evidence: PMID 10970790

41. RE3226 (RE3226C)
   H+ + Malonyl Coenzyme A + Docosenoyl Coenzyme A => CO2 + CoA + 3-Oxo-Cis-15-Tetracosaenoyl Coenzyme A  (cytosol)
   Genes: ELOVL4 or ELOVL6 or ELOVL5 or ELOVL2
   Evidence: PMID 10970790

42. RE3234 (RE3234C)
   H+ + NADPH + 3-Oxo-Cis-15-Tetracosaenoyl Coenzyme A <=> NADP+ + 3(S)-Hydroxy-Cis-15-Tetracosaenoyl Coenzyme A  (cytosol)
   Evidence: PMID 10970790

43. RE3235 (RE3235C), EC 1.1.1.35
   3(S)-Hydroxy-Cis-15-Tetracosaenoyl Coenzyme A <=> H2O + Trans,Cis-2,15-Tetracosadienoyl Coenzyme A  (cytosol)
   Evidence: PMID 10970790

44. RE3236 (RE3236C)
   H+ + NADPH + Trans,Cis-2,15-Tetracosadienoyl Coenzyme A <=> NADP+ + Cis-15-Tetracosenoyl Coenzyme A  (cytosol)
   Evidence: PMID 10970790

45. RE3237 (RE3237C), EC 1.3.99.3
   H2O + Cis-15-Tetracosenoyl Coenzyme A <=> H+ + CoA + Nervonic Acid  (cytosol)

46. Very-Long-Chain 3-Oxoacyl Coenzyme A Synthase (HMR_2332), EC 2.3.1.199
   H+ + Cis-15-Tetracosenoyl Coenzyme A + Malonyl Coenzyme A => CO2 + CoA + 3-Oxo-Hexacosenoyl Coenzyme A  (cytosol)
   Genes: ELOVL5 or ELOVL1 or ELOVL4 or ELOVL3 or ELOVL7 or ELOVL6 or ELOVL2
   Evidence: PMID 10970790

47. Very-Long-Chain 3-Oxoacyl Coenzyme A Reductase (HMR_2334), EC 1.1.1.330
   H+ + NADPH + 3-Oxo-Hexacosenoyl Coenzyme A => NADP+ + 3(S)-Hydroxy-Hexacosenoyl Coenzyme A  (cytosol)
   Genes: HSD17B12
   Evidence: PMID 10970790

48. Very-Long-Chain (3R)-3-Hydroxyacyl Coenzyme A Dehydratase (HMR_2336), EC 4.2.1.134
   3(S)-Hydroxy-Hexacosenoyl Coenzyme A => H2O + Trans,Cis-2,17-Hexacosadienoyl Coenzyme A  (cytosol)
   Genes: HACD3 or HIGD2A or HACD1 or HACD4 or HACD2
   Evidence: PMID 10970790

49. Very-Long-Chain Enoyl Coenzyme A Reductase (HMR_2338), EC 1.3.1.93
   H+ + NADPH + Trans,Cis-2,17-Hexacosadienoyl Coenzyme A => NADP+ + 17Z-Hexacosenoyl Coenzyme A  (cytosol)
   Genes: TECR or TECRL
   Evidence: PMID 10970790

50. RE3239 (RE3239C), EC 1.3.99.3
   H2O + Docosenoyl Coenzyme A <=> H+ + CoA + 13-Docosenoate  (cytosol)

51. Long-Chain-Fatty-Acid Coenzyme A Ligase (HMR_0319), EC 6.2.1.3
   ATP + CoA + 13-Docosenoate => AMP + Diphosphate + Docosenoyl Coenzyme A  (cytosol)
   Genes: ACSL4 or ACSBG1 or ACSL3 or ACSBG2 or SLC27A2 or ACSL1 or ACSL6 or ACSL5

52. RE3238 (RE3238C), EC 1.3.99.3
   H2O + 11Z-Eicosenoyl Coenzyme A <=> H+ + CoA + 11-Cis-Eicosenoate  (cytosol)

53. Long-Chain-Fatty-Acid Coenzyme A Ligase (HMR_0293), EC 6.2.1.3
   ATP + CoA + 11-Cis-Eicosenoate => AMP + Diphosphate + 11Z-Eicosenoyl Coenzyme A  (cytosol)
   Genes: ACSL4 or ACSBG1 or ACSL3 or ACSBG2 or SLC27A2 or ACSL1 or ACSL6 or ACSL5

54. RE3245C, EC 1.14.18.1
   H2O + Octadecenoyl Coenzyme A (N-C18:1 Coenzyme A) <=> H+ + CoA + Octadecenoate (N-C18:1)  (cytosol)
   Note: IT - fixed proton

55. HMR 2359 (HMR_2359), EC 1.14.19.-
   Oxygen + H+ + NADPH + Octadecenoyl Coenzyme A (N-C18:1 Coenzyme A) => 2 H2O + NADP+ + (6Z,9Z)-Octadecadienoyl Coenzyme A  (cytosol)
   Genes: FADS2 or FADS1 or FADS3

56. Fatty-Acyl Coenzyme A Synthase (N-C18:0CoA) (FAS180COA), EC 2.3.1.86
   3 H+ + 2 NADPH + Palmitoyl Coenzyme A (N-C16:0 Coenzyme A) + Malonyl Coenzyme A => H2O + 2 NADP+ + CO2 + CoA + Stearoyl Coenzyme A (N-C18:0 Coenzyme A)  (cytosol)
   Genes: (FASN) or (FASN and ELOVL6) and (ELOVL5) and (ELOVL2)
   Evidence: PMID 11756679, 15507492, 2669958

57. Stearoyl Coenzyme A Desaturase (N-C18:0CoA -> N-C18:1CoA) (DESAT18_3), EC 1.14.19.1
   Oxygen + H+ + NADH + Stearoyl Coenzyme A (N-C18:0 Coenzyme A) => 2 H2O + NAD+ + Octadecenoyl Coenzyme A (N-C18:1 Coenzyme A)  (cytosol)
   Genes: SCD
   Evidence: PMID 14967823
   Note: for homo sapiens, noted to actually be NADH-cyt b5, using NADH at present NJ

58. Stearoyl Coenzyme A Desaturase (N-C18:0CoA -> N-C18:1CoA) (DESAT18_4), EC 1.14.19.1
   Oxygen + H+ + NADH + Stearoyl Coenzyme A (N-C18:0 Coenzyme A) => 2 H2O + NAD+ + 11-Octadecenoyl Coenzyme A  (cytosol)
   Genes: SCD
   Evidence: PMID 14967823
   Note: for homo sapiens, noted to actually be NADH-cyt b5, using NADH at present NJ

59. Fatty Acyl Coenzyme A Desaturase (N-C18:1CoA -> N-C18:2CoA) (DESAT18_7), EC 1.14.19.1
   Oxygen + H+ + NADH + 11-Octadecenoyl Coenzyme A => 2 H2O + NAD+ + (6Z,9Z)-Octadecadienoyl Coenzyme A  (cytosol)
   Genes: FADS2
   Note: for homo sapiens, noted to actually be NADH-cyt b5, using NADH at present NJ

60. Stearoyl Coenzyme A Desaturase (N-C18:0CoA -> N-C18:1CoA) (DESAT18_5), EC 1.14.19.1
   Oxygen + H+ + NADH + Stearoyl Coenzyme A (N-C18:0 Coenzyme A) => 2 H2O + NAD+ + (2E)-Octadecenoyl Coenzyme A  (cytosol)
   Genes: SCD
   Evidence: PMID 14967823
   Note: for homo sapiens, noted to actually be NADH-cyt b5, using NADH at present NJ

61. Fatty Acyl Coenzyme A Desaturase (N-C18:1CoA -> N-C18:2CoA) (DESAT18_8), EC 1.14.99.25
   Oxygen + H+ + NADH + (2E)-Octadecenoyl Coenzyme A => 2 H2O + NAD+ + (6Z,9Z)-Octadecadienoyl Coenzyme A  (cytosol)
   Genes: FADS2
   Note: for homo sapiens, noted to actually be NADH-cyt b5, using NADH at present NJ

62. RE0583C, EC 2.7.4.6
   H+ + NADPH + (2E)-Octadecenoyl Coenzyme A <=> NADP+ + Stearoyl Coenzyme A (N-C18:0 Coenzyme A)  (cytosol)
   Evidence: PMID 10479480

63. Palmitoyl Coenzyme A Hydrolase (RE0344C), EC 3.1.2.2
   H2O + Stearoyl Coenzyme A (N-C18:0 Coenzyme A) <=> H+ + CoA + Octadecanoate (N-C18:0)  (cytosol)
   Genes: ACOT6 or ACOT1 or BAAT
   Evidence: PMID 10092594, 10578051, 16103133, 16940157, 9153233

64. RE0565 (RE0565C), EC 2.3.1.199
   H+ + Stearoyl Coenzyme A (N-C18:0 Coenzyme A) + Malonyl Coenzyme A => CO2 + CoA + 3-Oxoeicosanoyl Coenzyme A  (cytosol)
   Genes: ELOVL4 or ELOVL6 or ELOVL5 or ELOVL2
   Evidence: PMID 10479480

65. RE0566 (RE0566C)
   H+ + NADPH + 3-Oxoeicosanoyl Coenzyme A <=> NADP+ + 3-Hydroxyeicosanoyl Coenzyme A  (cytosol)
   Evidence: PMID 10479480

66. RE0567 (RE0567C)
   3-Hydroxyeicosanoyl Coenzyme A <=> H2O + (2E)-Eicosenoyl Coenzyme A  (cytosol)
   Evidence: PMID 10479480

67. RE0568 (RE0568C)
   H+ + NADPH + (2E)-Eicosenoyl Coenzyme A <=> NADP+ + Arachidoyl Coenzyme A  (cytosol)
   Genes: RPL14
   Evidence: PMID 10479480

68. RE0569 (RE0569C)
   H+ + Arachidoyl Coenzyme A + Malonyl Coenzyme A => CO2 + CoA + 3-Oxodocosanoyl Coenzyme A  (cytosol)
   Genes: ELOVL4 or ELOVL6 or ELOVL5 or ELOVL2
   Evidence: PMID 10479480

69. RE0570 (RE0570C), EC 1.1.1.330
   H+ + NADPH + 3-Oxodocosanoyl Coenzyme A <=> NADP+ + 3-Hydroxydocosanoyl Coenzyme A  (cytosol)
   Evidence: PMID 10479480

70. RE0571 (RE0571C), EC 4.2.1.134
   3-Hydroxydocosanoyl Coenzyme A <=> H2O + (2E)-Docosenoyl Coenzyme A  (cytosol)
   Evidence: PMID 10479480

71. Very-Long-Chain Enoyl Coenzyme A Reductase (HMR_2210), EC 1.3.1.93
   H+ + NADPH + (2E)-Docosenoyl Coenzyme A => NADP+ + Docosanoyl Coenzyme A  (cytosol)
   Genes: TECR or TECRL
   Evidence: PMID 10479480

72. Palmitoyl Coenzyme A Hydrolase (RE0578C), EC 3.1.2.2
   H2O + Docosanoyl Coenzyme A <=> H+ + CoA + Docosanoic Acid  (cytosol)
   Genes: ACOT6 or ACOT1 or BAAT
   Evidence: PMID 10092594, 10578051, 16103133, 16940157, 9153233

73. Very-Long-Chain 3-Oxoacyl Coenzyme A Synthase (HMR_2211), EC 2.3.1.199
   H+ + Malonyl Coenzyme A + Docosanoyl Coenzyme A => CO2 + CoA + 3-Oxotetracosanoyl Coenzyme A  (cytosol)
   Genes: ELOVL5 or ELOVL1 or ELOVL4 or ELOVL3 or ELOVL7 or ELOVL6 or ELOVL2
   Evidence: PMID 10479480

74. RE0574 (RE0574C), EC 1.1.1.330
   H+ + NADPH + 3-Oxotetracosanoyl Coenzyme A <=> NADP+ + 3-Hydroxytetracosanoyl Coenzyme A  (cytosol)
   Evidence: PMID 10479480

75. RE0575 (RE0575C)
   3-Hydroxytetracosanoyl Coenzyme A <=> H2O + (2E)-Tetracosenoyl Coenzyme A  (cytosol)
   Evidence: PMID 10479480

76. RE0576 (RE0576C)
   H+ + NADPH + (2E)-Tetracosenoyl Coenzyme A <=> NADP+ + Tetracosanoyl Coenzyme A  (cytosol)
   Evidence: PMID 10479480

77. Palmitoyl Coenzyme A Hydrolase (RE0579C), EC 3.1.2.2
   H2O + Tetracosanoyl Coenzyme A <=> H+ + CoA + Lignocerate  (cytosol)
   Genes: ACOT6 or ACOT1 or BAAT
   Evidence: PMID 10092594, 10578051, 16103133, 16940157, 9153233

78. Very-Long-Chain 3-Oxoacyl Coenzyme A Synthase (HMR_2215), EC 2.3.1.199
   H+ + Tetracosanoyl Coenzyme A + Malonyl Coenzyme A => CO2 + CoA + 3-Oxohexacosyl Coenzyme A  (cytosol)
   Genes: ELOVL5 or ELOVL1 or ELOVL4 or ELOVL3 or ELOVL7 or ELOVL6 or ELOVL2
   Evidence: PMID 18728184, 16036915

79. Very-Long-Chain 3-Oxoacyl Coenzyme A Reductase (HMR_2217), EC 1.1.1.330
   H+ + NADPH + 3-Oxohexacosyl Coenzyme A => NADP+ + 3-Hydroxyhexacosanoyl Coenzyme A  (cytosol)
   Genes: HSD17B12

80. Very-Long-Chain (3R)-3-Hydroxyacyl Coenzyme A Dehydratase (HMR_2218), EC 4.2.1.134
   3-Hydroxyhexacosanoyl Coenzyme A => H2O + (2E)-Hexacosenoyl Coenzyme A  (cytosol)
   Genes: HACD3 or HIGD2A or HACD1 or HACD4 or HACD2

81. Very-Long-Chain Enoyl Coenzyme A Reductase (HMR_2219), EC 1.3.1.93
   H+ + NADPH + (2E)-Hexacosenoyl Coenzyme A => NADP+ + Hexacosanoyl Coenzyme A  (cytosol)
   Genes: TECR or TECRL

82. Palmitoyl Coenzyme A Hydrolase (RE0577C), EC 3.1.2.2
   H2O + Arachidoyl Coenzyme A <=> H+ + CoA + Arachidic Acid  (cytosol)
   Genes: ACOT6 or ACOT1 or BAAT
   Evidence: PMID 10092594, 10578051, 16103133, 16940157, 9153233

83. Stearoyl Coenzyme A 9-Desaturase (HMR_2292), EC 1.14.19.1
   Oxygen + H+ + NADPH + Stearoyl Coenzyme A (N-C18:0 Coenzyme A) => 2 H2O + NADP+ + 13Z-Octadecenoyl Coenzyme A  (cytosol)
   Genes: SCD or SCD5

84. Stearoyl Coenzyme A 9-Desaturase (HMR_2293), EC 1.14.19.1
   Oxygen + H+ + NADPH + Stearoyl Coenzyme A (N-C18:0 Coenzyme A) => 2 H2O + NADP+ + 11Z-Octadecenoyl Coenzyme A  (cytosol)
   Genes: SCD or SCD5

85. Very-Long-Chain 3-Oxoacyl Coenzyme A Synthase (HMR_2342), EC 2.3.1.199
   H+ + Malonyl Coenzyme A + 11Z-Octadecenoyl Coenzyme A => CO2 + CoA + 3-Oxo-13-Cis-Eicosenoyl Coenzyme A  (cytosol)
   Genes: ELOVL5 or ELOVL1 or ELOVL4 or ELOVL3 or ELOVL7 or ELOVL6 or ELOVL2
   Evidence: PMID 10970790

86. Very-Long-Chain 3-Oxoacyl Coenzyme A Reductase (HMR_2343), EC 1.1.1.330
   H+ + NADPH + 3-Oxo-13-Cis-Eicosenoyl Coenzyme A => NADP+ + 3(S)-Hydroxy-13-Cis-Eicosenoyl Coenzyme A  (cytosol)
   Genes: HSD17B12
   Evidence: PMID 10970790

87. Very-Long-Chain (3R)-3-Hydroxyacyl Coenzyme A Dehydratase (HMR_2344), EC 4.2.1.134
   3(S)-Hydroxy-13-Cis-Eicosenoyl Coenzyme A => H2O + Trans,Cis-2,13-Eicosadienoyl Coenzyme A  (cytosol)
   Genes: HACD3 or HIGD2A or HACD1 or HACD4 or HACD2
   Evidence: PMID 10970790

88. Very-Long-Chain Enoyl Coenzyme A Reductase (HMR_2345), EC 1.3.1.93
   H+ + NADPH + Trans,Cis-2,13-Eicosadienoyl Coenzyme A => NADP+ + 13Z-Eicosenoyl Coenzyme A  (cytosol)
   Genes: TECR or TECRL
   Evidence: PMID 10970790

89. Stearoyl Coenzyme A 9-Desaturase (HMR_2294), EC 1.14.19.1
   Oxygen + H+ + NADPH + Stearoyl Coenzyme A (N-C18:0 Coenzyme A) => 2 H2O + NADP+ + Octadecenoyl Coenzyme A (N-C18:1 Coenzyme A)  (cytosol)
   Genes: SCD or SCD5 or FADS6

90. Stearoyl Coenzyme A 9-Desaturase (HMR_2295), EC 1.14.19.1
   Oxygen + H+ + NADPH + Stearoyl Coenzyme A (N-C18:0 Coenzyme A) => 2 H2O + NADP+ + 9E-Octadecenoic Acid  (cytosol)
   Genes: SCD or SCD5

91. Stearoyl Coenzyme A 9-Desaturase (HMR_2296), EC 1.14.19.1
   Oxygen + H+ + NADPH + Stearoyl Coenzyme A (N-C18:0 Coenzyme A) => 2 H2O + NADP+ + 7Z-Octadecenoyl Coenzyme A  (cytosol)
   Genes: SCD or SCD5

92. Very-Long-Chain 3-Oxoacyl Coenzyme A Synthase (HMR_2347), EC 2.3.1.199
   H+ + Malonyl Coenzyme A + 7Z-Octadecenoyl Coenzyme A => CO2 + CoA + 3-Oxo-9-Cis-Eicosenoyl Coenzyme A  (cytosol)
   Genes: ELOVL5 or ELOVL1 or ELOVL4 or ELOVL3 or ELOVL7 or ELOVL6 or ELOVL2
   Evidence: PMID 10970790

93. Very-Long-Chain 3-Oxoacyl Coenzyme A Reductase (HMR_2348), EC 1.1.1.330
   H+ + NADPH + 3-Oxo-9-Cis-Eicosenoyl Coenzyme A => NADP+ + 3(S)-Hydroxy-9-Cis-Eicosenoyl Coenzyme A  (cytosol)
   Genes: HSD17B12
   Evidence: PMID 10970790

94. Very-Long-Chain (3R)-3-Hydroxyacyl Coenzyme A Dehydratase (HMR_2349), EC 4.2.1.134
   3(S)-Hydroxy-9-Cis-Eicosenoyl Coenzyme A => H2O + Trans,Cis-2,9-Eicosadienoyl Coenzyme A  (cytosol)
   Genes: HACD3 or HIGD2A or HACD1 or HACD4 or HACD2
   Evidence: PMID 10970790

95. Very-Long-Chain Enoyl Coenzyme A Reductase (HMR_2350), EC 1.3.1.93
   H+ + NADPH + Trans,Cis-2,9-Eicosadienoyl Coenzyme A => NADP+ + 9Z-Eicosenoyl Coenzyme A  (cytosol)
   Genes: TECR or TECRL
   Evidence: PMID 10970790

96. Very-Long-Chain 3-Oxoacyl Coenzyme A Synthase (HMR_2353), EC 2.3.1.199
   H+ + Malonyl Coenzyme A + 9Z-Eicosenoyl Coenzyme A => CO2 + CoA + 3-Oxo-11Cis-Docosenoyl Coenzyme A  (cytosol)
   Genes: ELOVL5 or ELOVL1 or ELOVL4 or ELOVL3 or ELOVL7 or ELOVL6 or ELOVL2
   Evidence: PMID 10970790

97. Very-Long-Chain 3-Oxoacyl Coenzyme A Reductase (HMR_2354), EC 1.1.1.330
   H+ + NADPH + 3-Oxo-11Cis-Docosenoyl Coenzyme A => NADP+ + 3(S)-Hydroxy-11Cis-Docosenoyl Coenzyme A  (cytosol)
   Genes: HSD17B12
   Evidence: PMID 10970790

98. Very-Long-Chain (3R)-3-Hydroxyacyl Coenzyme A Dehydratase (HMR_2355), EC 4.2.1.134
   3(S)-Hydroxy-11Cis-Docosenoyl Coenzyme A => H2O + Trans,Cis-2,11-Docosadienoyl Coenzyme A  (cytosol)
   Genes: HACD3 or HIGD2A or HACD1 or HACD4 or HACD2
   Evidence: PMID 10970790

99. Very-Long-Chain Enoyl Coenzyme A Reductase (HMR_2356), EC 1.3.1.93
   H+ + NADPH + Trans,Cis-2,11-Docosadienoyl Coenzyme A => NADP+ + 11Z-Docosenoyl Coenzyme A  (cytosol)
   Genes: TECR or TECRL
   Evidence: PMID 10970790

100. Very-Long-Chain 3-Oxoacyl Coenzyme A Synthase (HMR_2190), EC 2.3.1.199
   H+ + Palmitoyl Coenzyme A (N-C16:0 Coenzyme A) + Malonyl Coenzyme A => CO2 + CoA + 3-Oxooctadecanoyl Coenzyme A  (cytosol)
   Genes: ELOVL5 or ELOVL1 or ELOVL4 or ELOVL3 or ELOVL7 or ELOVL6 or ELOVL2
   Evidence: PMID 16564093, 19505953, 17583696, 12032166, 11567032

101. RE0581 (RE0581C), EC 1.1.1.2
   H+ + NADPH + 3-Oxooctadecanoyl Coenzyme A <=> NADP+ + 3-Hydroxyoctadecanoyl Coenzyme A  (cytosol)
   Evidence: PMID 10479480

102. Very-Long-Chain (3R)-3-Hydroxyacyl Coenzyme A Dehydratase (HMR_2193), EC 4.2.1.134
   3-Hydroxyoctadecanoyl Coenzyme A => H2O + (2E)-Octadecenoyl Coenzyme A  (cytosol)
   Genes: HACD3 or HIGD2A or HACD1 or HACD4 or HACD2
   Evidence: PMID 16564093, 4379659

103. Stearoyl Coenzyme A 9-Desaturase (HMR_2286), EC 1.14.19.1
   Oxygen + H+ + NADPH + Palmitoyl Coenzyme A (N-C16:0 Coenzyme A) => 2 H2O + NADP+ + Palmitoleyl Coenzyme A  (cytosol)
   Genes: SCD or SCD5

104. Stearoyl Coenzyme A 9-Desaturase (HMR_2287), EC 1.14.19.1
   Oxygen + H+ + NADPH + Palmitoyl Coenzyme A (N-C16:0 Coenzyme A) => 2 H2O + NADP+ + 7Z-Hexadecenoyl Coenzyme A  (cytosol)
   Genes: SCD or SCD5

105. Desaturation of Myristic Acid to 9-Tetradecenoic Acid (DESAT14_9), EC 1.14.19.1
   Oxygen + H+ + NADH + Myristoyl Coenzyme A => 2 H2O + NAD+ + Tetradecenoyl Coenzyme A (N-C14:1)  (cytosol)
   Genes: FADS2
   Evidence: PMID 10393134
   Note: GPR taken from Recon. Occurs in natural fats, e.g. Cottonseed oil Myristoleic acid is a monounsaturated fatty acid that represent approximately 0.3 - 0.7% of the total fatty acid composition of adipose tissue triacylglycerol in human. (PMID 10393134)

106. Stearoyl Coenzyme A 9-Desaturase (HMR_2281), EC 1.14.19.1
   Oxygen + H+ + NADPH + Myristoyl Coenzyme A => 2 H2O + NADP+ + 9E-Tetradecenoyl Coenzyme A  (cytosol)
   Genes: SCD or SCD5

107. Stearoyl Coenzyme A 9-Desaturase (HMR_2282), EC 1.14.19.1
   Oxygen + H+ + NADPH + Myristoyl Coenzyme A => 2 H2O + NADP+ + Cis-Myrist-7-Enoyl Coenzyme A  (cytosol)
   Genes: SCD or SCD5

108. Stearoyl Coenzyme A 9-Desaturase (HMR_2284), EC 1.14.19.1
   Oxygen + H+ + NADPH + Myristoyl Coenzyme A => 2 H2O + NADP+ + 5Z-Tetradecenoyl Coenzyme A  (cytosol)
   Genes: SCD or SCD5

109. B-Ketoacyl Synthetase (Palmitate, N-C16:0) (KAS8), EC 2.3.1.85
   20 H+ + 14 NADPH + Acetyl Coenzyme A + 7 Malonyl Coenzyme A => 6 H2O + 14 NADP+ + 7 CO2 + 8 CoA + Hexadecanoate (N-C16:0)  (cytosol)
   Genes: (FASN) or (FASN and ELOVL6) and (ELOVL5) and (ELOVL2)
   Evidence: PMID 11756679, 15507492, 2669958

110. Fas180 (FAS180), EC 2.7.1.91
   3 H+ + 2 NADPH + Hexadecanoate (N-C16:0) + Malonyl Coenzyme A => H2O + 2 NADP+ + CO2 + CoA + Octadecanoate (N-C18:0)  (cytosol)
   Evidence: PMID 22041191
   Note: taken from adipocyte model

111. RE0569 (RE0569E)
   H+ + Malonyl Coenzyme A + Arachidoyl Coenzyme A => CO2 + CoA + 3-Oxodocosanoyl Coenzyme A  (extracellular space)
   Genes: LOXL2
   Evidence: PMID 10479480

112. Carboxylic Acid:Coa Ligase (AMP-Forming) (HMR_0156), EC 6.2.1.2
   ATP + CoA + Butyrate => AMP + Diphosphate + Butanoyl Coenzyme A  (cytosol)
   Genes: ACSM3 or ACSM2B or ACSM1 or ACSM5 or ACSM2A or ACSM4

113. Butyrate Coenzyme A Ligase (HMR_0165), EC 6.2.1.2
   ATP + CoA + Valeric Acid => AMP + Diphosphate + Pentanoyl Coenzyme A  (cytosol)
   Genes: ACSM3 or ACSM2B or ACSM1 or ACSM5 or ACSM2A or ACSM4

114. Butyrate Coenzyme A Ligase (HMR_0168), EC 6.2.1.2
   ATP + CoA + Caproic Acid => AMP + Diphosphate + Hexanoyl Coenzyme A (N-C6:0Coenzyme A)  (cytosol)
   Genes: ACSM3 or ACSM2B or ACSM1 or ACSM5 or ACSM2A or ACSM4

115. Butyrate Coenzyme A Ligase (HMR_0171), EC 6.2.1.2
   ATP + CoA + Heptylic Acid => AMP + Diphosphate + Heptanoyl Coenzyme A  (cytosol)
   Genes: ACSM3 or ACSM2B or ACSM1 or ACSM5 or ACSM2A or ACSM4

116. Butyrate Coenzyme A Ligase (HMR_0177), EC 6.2.1.2
   ATP + CoA + Nonanoic Acid => AMP + Diphosphate + Nonanoyl Coenzyme A  (cytosol)
   Genes: ACSM3 or ACSM2B or ACSM1 or ACSM5 or ACSM2A or ACSM4

117. Butyrate Coenzyme A Ligase (HMR_0180), EC 6.2.1.2
   ATP + CoA + Decanoate (N-C10:0) => AMP + Diphosphate + Decanoyl Coenzyme A (N-C10:0 Coenzyme A)  (cytosol)
   Genes: ACSM3 or ACSM2B or ACSM1 or ACSM5 or ACSM2A or ACSM4

118. Butyrate Coenzyme A Ligase (HMR_0184), EC 6.2.1.2
   ATP + CoA + Undecylic Acid => AMP + Diphosphate + Undecanoyl Coenzyme A  (cytosol)
   Genes: ACSM3 or ACSM2B or ACSM1 or ACSM5 or ACSM2A or ACSM4

119. Long-Chain-Fatty-Acid Coenzyme A Ligase (HMR_0188), EC 6.2.1.3
   ATP + CoA + Dodecanoic Acid => AMP + Diphosphate + Lauroyl Coenzyme A  (cytosol)
   Genes: ACSL4 or ACSBG1 or ACSL3 or ACSBG2 or SLC27A2 or ACSL1 or ACSL6 or ACSL5

120. Long-Chain-Fatty-Acid Coenzyme A Ligase (HMR_0192), EC 6.2.1.3
   ATP + CoA + Tridecanoic Acid => AMP + Diphosphate + Tridecanoyl Coenzyme A  (cytosol)
   Genes: ACSL4 or ACSBG1 or ACSL3 or ACSBG2 or SLC27A2 or ACSL1 or ACSL6 or ACSL5

121. Long-Chain-Fatty-Acid Coenzyme A Ligase (HMR_0200), EC 6.2.1.3
   ATP + CoA + 9E-Tetradecenoic Acid (N-C14:1) => AMP + Diphosphate + 9E-Tetradecenoyl Coenzyme A  (cytosol)
   Genes: ACSL4 or ACSBG1 or ACSL3 or ACSBG2 or SLC27A2 or ACSL1 or ACSL6 or ACSL5

122. Long-Chain-Fatty-Acid Coenzyme A Ligase (HMR_0204), EC 6.2.1.3
   ATP + CoA + 7Z-Tetradecenoic Acid => AMP + Diphosphate + Cis-Myrist-7-Enoyl Coenzyme A  (cytosol)
   Genes: ACSL4 or ACSBG1 or ACSL3 or ACSBG2 or SLC27A2 or ACSL1 or ACSL6 or ACSL5

123. Long-Chain-Fatty-Acid Coenzyme A Ligase (HMR_0209), EC 6.2.1.3
   ATP + CoA + 5Z-Tetradecenoic Acid => AMP + Diphosphate + 5Z-Tetradecenoyl Coenzyme A  (cytosol)
   Genes: ACSL4 or ACSBG1 or ACSL3 or ACSBG2 or SLC27A2 or ACSL1 or ACSL6 or ACSL5

124. Long-Chain-Fatty-Acid Coenzyme A Ligase (HMR_0233), EC 6.2.1.3
   ATP + CoA + 7Z-Hexadecenoic Acid => AMP + Diphosphate + 7Z-Hexadecenoyl Coenzyme A  (cytosol)
   Genes: ACSL4 or ACSBG1 or ACSL3 or ACSBG2 or SLC27A2 or ACSL1 or ACSL6 or ACSL5

125. Long-Chain-Fatty-Acid Coenzyme A Ligase (HMR_0241), EC 6.2.1.3
   ATP + CoA + 10Z-Heptadecenoic Acid => AMP + Diphosphate + 10Z-Heptadecenoyl Coenzyme A  (cytosol)
   Genes: ACSL4 or ACSBG1 or ACSL3 or ACSBG2 or SLC27A2 or ACSL1 or ACSL6 or ACSL5